Triacylglycerol biosynthesis in Mycobacterium tuberculosis (strain CDC 1551 / Oshkosh)

Class: Glycerolipid metabolism

Member: Putative diacyglycerol O-acyltransferase MT0231, gene MT0231, UniProt P9WKB6, EC 2.3.1.20
  an acyl-CoA + a 1,2-diacyl-sn-glycerol = a triacyl-sn-glycerol + CoA [RHEA:10868]
Member: Putative diacyglycerol O-acyltransferase MT0919, gene MT0919, UniProt P9WKA2, EC 2.3.1.20
  an acyl-CoA + a 1,2-diacyl-sn-glycerol = a triacyl-sn-glycerol + CoA [RHEA:10868]
Member: Putative diacyglycerol O-acyltransferase MT1468, gene MT1468, UniProt P9WKC0, EC 2.3.1.20
  an acyl-CoA + a 1,2-diacyl-sn-glycerol = a triacyl-sn-glycerol + CoA [RHEA:10868]
Member: Putative diacyglycerol O-acyltransferase MT1809, gene MT1809, UniProt P9WKB8, EC 2.3.1.20
  an acyl-CoA + a 1,2-diacyl-sn-glycerol = a triacyl-sn-glycerol + CoA [RHEA:10868]
Member: Putative diacyglycerol O-acyltransferase MT2343, gene MT2343, UniProt P9WKB4, EC 2.3.1.20
  an acyl-CoA + a 1,2-diacyl-sn-glycerol = a triacyl-sn-glycerol + CoA [RHEA:10868]
Member: Putative diacyglycerol O-acyltransferase MT2557, gene MT2557, UniProt P9WKB2, EC 2.3.1.20
  an acyl-CoA + a 1,2-diacyl-sn-glycerol = a triacyl-sn-glycerol + CoA [RHEA:10868]
Member: Putative diacyglycerol O-acyltransferase MT3172, gene MT3172, UniProt P9WKB0, EC 2.3.1.20
  an acyl-CoA + a 1,2-diacyl-sn-glycerol = a triacyl-sn-glycerol + CoA [RHEA:10868]
Member: Putative diacyglycerol O-acyltransferase MT3481, gene MT3481, UniProt P9WKA8, EC 2.3.1.20
  an acyl-CoA + a 1,2-diacyl-sn-glycerol = a triacyl-sn-glycerol + CoA [RHEA:10868]
Member: Putative diacyglycerol O-acyltransferase MT3584, gene MT3584, UniProt P9WKA6, EC 2.3.1.20
  an acyl-CoA + a 1,2-diacyl-sn-glycerol = a triacyl-sn-glycerol + CoA [RHEA:10868]
Member: Putative diacyglycerol O-acyltransferase MT3848, gene MT3848, UniProt P9WKA4, EC 2.3.1.20
  an acyl-CoA + a 1,2-diacyl-sn-glycerol = a triacyl-sn-glycerol + CoA [RHEA:10868]
Member: Probable diacyglycerol O-acyltransferase tgs1, gene tgs1 (MT3216), UniProt P9WKC8, EC 2.3.1.20
  an acyl-CoA + a 1,2-diacyl-sn-glycerol = a triacyl-sn-glycerol + CoA [RHEA:10868]
  Function: Catalyzes the terminal and only committed step in triacylglycerol synthesis by using diacylglycerol and fatty acyl CoA as substrates. Required for storage lipid synthesis.
Member: Probable diacyglycerol O-acyltransferase tgs2, gene tgs2 (MT3839), UniProt P9WKC6, EC 2.3.1.20, 2.3.1.75
  an acyl-CoA + a 1,2-diacyl-sn-glycerol = a triacyl-sn-glycerol + CoA [RHEA:10868]
  a long chain fatty alcohol + a fatty acyl-CoA = a long-chain alcohol wax ester + CoA [RHEA:38443]
Member: Probable diacyglycerol O-acyltransferase tgs3, gene tgs3 (MT3331), UniProt P9WKC4, EC 2.3.1.20
  an acyl-CoA + a 1,2-diacyl-sn-glycerol = a triacyl-sn-glycerol + CoA [RHEA:10868]
Member: Probable diacyglycerol O-acyltransferase Tgs4, gene tgs4 (MT3173), UniProt P9WKC2, EC 2.3.1.20
  an acyl-CoA + a 1,2-diacyl-sn-glycerol = a triacyl-sn-glycerol + CoA [RHEA:10868]
